Ortholog: p24 family protein beta-1
KEGG ortholog K20347
Symbol: TMED2, EMP24

Functional classification:
- KEGG Orthology (KO) > Brite Hierarchies > Protein families: genetic information processing > Membrane trafficking
- Membrane trafficking > Endoplasmic reticulum (ER) - Golgi transport > Forward pathways > p24 family proteins

Genes in model organisms:
- Homo sapiens (human): TMED2
- Mus musculus (house mouse): Tmed2
- Drosophila melanogaster (fruit fly): CHOp24, CG9308
- Caenorhabditis elegans (nematode): sel-9
- Saccharomyces cerevisiae (budding yeast): EMP24
- Arabidopsis thaliana (thale cress): AT3G22845
- Rattus norvegicus (rat): Tmed2
- Danio rerio (zebrafish): tmed2
- Schizosaccharomyces pombe (fission yeast): emp24
- Oryza sativa japonica (Japanese rice): 4334079

Cross-references:
- TC: 9.B.188.1.2

References:
- Belden WJ and Barlowe C. Distinct roles for the cytoplasmic tail sequences of Emp24p and Erv25p in transport between the endoplasmic reticulum and Golgi complex. J Biol Chem 276:43040-8 (2001) doi:10.1074/jbc.M108113200
- Stepanchick A and Breitwieser GE. The cargo receptor p24A facilitates calcium sensing receptor maturation and stabilization in the early secretory pathway. Biochem Biophys Res Commun 395:136-40 (2010) doi:10.1016/j.bbrc.2010.03.156
